Pathway figure: HPV perturbs DNA damage response signalling pathway
Paper: Navigating therapeutic strategies: HPV classification in head and neck cancer. Hossein Tabatabaeian, et al. Br J Cancer. 2024 Apr 20;131(2). PMC11263586, F5
Candidate Homo sapiens genes, from OCR of the figure and alias matching: H2AX, RAD50, RAD51, RAD17, HUS1, ATRIP, ATM, ATR, MDC1, TOPBP1

Caption: HPV infection could manipulate the normal DNA repair systems in the cells and thus enhance the level of chromosomal instability and DNA breakage. This phenomenon ultimately increases the rate of HPV integration into the host genome. HPV human papillomavirus, RAD DNA repair protein, MRE11 meiotic recombination 11 homologue A, NBS1 Nijmegen breakage syndrome 1, ATM ataxia telangiectasia mutated, Chk checkpoint kinase, 53BP1 p53-binding protein 1, MDC1 mediator of DNA damage checkpoint protein 1, RPA replication protein A, HUS haemolytic-uraemic syndrome, ATRIP ATR-interacting protein, ATR ataxia telangiectasia and Rad3-related protein, TOPBP1 DNA topoisomerase 2-binding protein 1
